Reaction: O-Phospho-L-homoserine + L-Cysteine methylester <-> Phosphate + S-(L-2-Amino-2-methoxycarbonyl)-L-homocysteine (SABIO-RK)

Nicotiana tabacum: cystathionine gamma-synthase (EC 2.5.1.48), CGS1 (Q9ZPL5). Source: Cloning, purification and characterisation of cystathionine gamma-synthase from Nicotiana tabacum (PMID 10595588).
  - L-Cysteine methylester + O-Phospho-L-homoserine => S-(L-2-Amino-2-methoxycarbonyl)-L-homocysteine + Phosphate; cofactor Pyridoxal phosphate; recombinant; pH 7.5, 22 °C; Vmax 9e-06 mol s^-1 g^-1, concentration(O-Phospho-L-homoserine) 0.01 M, concentration(Pyridoxal phosphate) 0.0001 M, Km(L-Cysteine methylester) 0.00089 M, concentration(L-Cysteine methylester) 0 to 0.001 M